DSC1
Organism: Homo sapiens
Identifier: Q08554
Protein name: Desmocollin-1

Regulation collected from pathway and interaction resources:
1. DSG2 (Desmoglein-2) acts on DSC1 [CellPhoneDB, HPRD, connectomeDB2020; PMID 9214392, 27298358]
2. Binding partners, no direction known: DDX25 [KEGG]; GOSR1 [SPIKE; PMID 20562859]; NFATC1 [KEGG]; THRB [KEGG]; TRB [KEGG]; TRB [KEGG]

Intercellular roles and location: adhesion, cell adhesion, cell surface, cell surface ligand, desmosome, extracellular, gap junction, intracellular, ligand, matrix adhesion, plasma membrane, plasma membrane transmembrane, receptor, transmembrane, transmembrane predicted